Organism: Pseudomonas aeruginosa (strain UCBPP-PA14)

Member: Fructose-1,6-bisphosphatase class 1, gene fbp (PA14_67490), UniProt Q02EQ6, EC 3.1.3.11
  beta-D-fructose 1,6-bisphosphate + H2O = beta-D-fructose 6-phosphate + phosphate [RHEA:11064]
  Cofactors: Mg(2+)
  Location: Cytoplasm
  Evidence for the pathway: by sequence model
Member: Phosphoenolpyruvate carboxykinase (ATP), gene pckA (PA14_68580), UniProt Q02EH2, EC 4.1.1.49
  oxaloacetate + ATP = phosphoenolpyruvate + ADP + CO2 [RHEA:18617]
  Cofactors: Mn(2+)
  Location: Cytoplasm
  Evidence for the pathway: by sequence model
Member: Glucose-6-phosphate isomerase, gene pgi (PA14_62620), UniProt Q02FU0, EC 5.3.1.9
  alpha-D-glucose 6-phosphate = beta-D-fructose 6-phosphate [RHEA:11816]
  Location: Cytoplasm
  Evidence for the pathway: by sequence model
Member: Phosphoenolpyruvate synthase, gene ppsA (PA14_41670), UniProt Q02KR1, EC 2.7.9.2
  pyruvate + ATP + H2O = phosphoenolpyruvate + AMP + phosphate + 2 H(+) [RHEA:11364]
  Cofactors: Mg(2+)
  Function: Catalyzes the phosphorylation of pyruvate to phosphoenolpyruvate.
  Evidence for the pathway: by sequence model
Member: Triosephosphate isomerase, gene tpiA (PA14_62830), UniProt Q02FS4, EC 5.3.1.1
  D-glyceraldehyde 3-phosphate = dihydroxyacetone phosphate [RHEA:18585]
  Location: Cytoplasm
  Function: Involved in the gluconeogenesis. Catalyzes stereospecifically the conversion of dihydroxyacetone phosphate (DHAP) to D-glyceraldehyde-3-phosphate (G3P).
  Evidence for the pathway: by sequence model

Pathway: gluconeogenesis (carbohydrate biosynthesis) in Pseudomonas aeruginosa (strain UCBPP-PA14).
